Biosynthetic pathway of glycosphingolipids (GSLs)
Various biological functions of carbohydrate chains learned from glycosyltransferase-deficient mice. Masahide Asano. Exp Anim. 2020;69(3):261-268. PMC7445053, Fig. 6

Biosynthetic pathway of glycosphingolipids (GSLs). Ceramide (Cer) is the biosynthetic origin of GSLs. Glucosylceramide (GlcCer) is synthesized from Cer by GlcCer synthetase, and subsequently, lactosylceramide (LacCer) is synthesized from GlcCer by LacCer synthetase. Our results indicate that LacCer synthetase is encoded by B4galt-5 and B4galt-6 genes in mice. LacCer is the starting point of various gangliosides, including o-, a-, b-, and c-series gangliosides.

Candidate Homo sapiens genes, from OCR of the figure and alias matching: ETFA
